A drug

[Properties]
* Formula: C17H21BrNO. Cl
* Exact mass: 369.0495
* Mol weight: 370.71

[Efficacy]
* Antiallergic, H1 receptor antagonist

[Targets]
* HRH1

[Pathways of the targets]
* Neuroactive ligand-receptor interaction (hsa04080)
* Inflammatory mediator regulation of TRP channels (hsa04750)

[Class]
* Anti-allergic agent
* DG01557  Histamine receptor antagonist
* DG01482  Histamine receptor H1 antagonist

The drug described above: Bromodiphenhydramine hydrochloride (USP)
KEGG drug D03166
Also called: Bromazine hydrochloride; Bromanyl (TN)

[Classification]
* Anatomical Therapeutic Chemical (ATC) classification > R RESPIRATORY SYSTEM > R06 ANTIHISTAMINES FOR SYSTEMIC USE > R06A ANTIHISTAMINES FOR SYSTEMIC USE > R06AA Aminoalkyl ethers > R06AA01 Bromazine
* Drug groups > Anti-allergic agent > DG01557  Histamine receptor antagonist > DG01482  Histamine receptor H1 antagonist
* Target-based classification of drugs > G Protein-coupled receptors > Rhodopsin family > Histamine > HRH1

[Comment]
* Bromodiphenhydramine is called Bromazine in INN.
* ATC code: R06AA01

[Cross-references]
* CAS: 1808-12-4
* PubChem: 17397320
* ChEBI: 59178
* LigandBox: D03166
* J-GLOBAL: J535.360B
